Pathway figure: Contribution of CoA Ligases to Benzenoid Biosynthesis in Petunia Flowers
Paper: Contribution of CoA Ligases to Benzenoid Biosynthesis in Petunia Flowers. Antje Klempien, et al. Plant Cell. 2012 May;24(5):2015-2030. PMC3442584, F1

Caption: Proposed Biosynthetic Pathways Leading to the Formation of Benzoyl-CoA and Benzenoid/Phenylpropanoid Volatile Compounds in Petunia Flowers.Solid arrows indicate established biochemical reactions, and broken arrows depict possible steps not yet described. Stacked arrows show the involvement of multiple enzymatic steps. Gray arrow shows a potential step. Volatile benzenoid/phenylpropanoid compounds are highlighted with a blue background. The CoA-dependent β-oxidative pathway leading to benzoyl-CoA formation is localized in peroxisomes and shown with a pink background. -CoA, benzoyl-CoA; BAlc, benzylalcohol; BAld, benzaldehyde; BALDH, benzaldehyde dehydrogenase; BB, benzylbenzoate; BPBT, benzoyl-CoA:benzylalcohol/2-phenylethanol benzoyltransferase; BSMT, /salicylic acid carboxyl methyltransferase; CA, cinnamic acid; CA-CoA, cinnamoyl-CoA; CFA, caffeic acid; CFA-CoA, caffeoyl-CoA; C3H, p-coumarate-3-hydroxylase; C4H, cinnamate-4-hydroxylase; CCoAOMT, caffeoyl-CoA 3-O-methyltransferase; 4CL1, 4-coumaroyl-CoA ligase; Eug, eugenol; FA, ferulic acid; FA-CoA, feruloyl-CoA; IEug, isoeugenol; 3H3PP, 3-hydroxy-3-phenylpropionic acid; 3H3PP-CoA, 3-hydroxy-3-phenylpropionyl-CoA; KAT, 3-ketoacyl-CoA thiolase; MB, methylbenzoate; 3O3PP-CoA, 3-oxo-3-phenylpropionyl-CoA; OMT, O-methyltransferase; PAAS, phenylacetaldehyde synthase; pCA, p-coumaric acid; pCA-CoA, p-coumaroyl-CoA; PEB, phenylethylbenzoate; PhA, phenylacetaldehyde; PhEth, 2-phenylethanol.
